phosphatidylglycerol degradation

Organisms with evidence: Saccharomyces cerevisiae
Source: MetaCyc

Identifier: PWY-7366
Pathway class: Fatty Acid and Lipid Degradation
Linked pathways: an L-1-phosphatidyl-sn-glycerol -> cardiolipin biosynthesis II
Expected taxonomic range: Fungi

Reactions in order:
1. an L-1-phosphatidyl-sn-glycerol + H2O => a 1,2-diacyl-sn-glycerol + sn-glycerol 3-phosphate + H+ (EC 3.1.4.-; RXN-10807)
   enzyme: phosphatidylglycerol phospholipase C [Saccharomyces cerevisiae], encoded by PGC1 (YPL206C)

Genes (1): PGC1
